MNXR103146: PPTGS TB1

Reaction: undecaprenyl diphosphate + Peptidoglycan subunit (for Mycobacterium tuberculosis) = undecaprenyldiphospho-N-acetyl-(N-acetylglucosaminyl)muramoyl-L-alanyl-D-glutamyl-L-lysyl-D-alanyl-D-alanine
Not balanced or not checked.
Compounds:
- undecaprenyl diphosphate (MNXM1364680; chebi:53042), C55H92O7P2, charge 0, SMILES CC(C)=CCCC(C)=CCCC(C)=CCCC(C)=CCCC(C)=CCCC(C)=CCCC(C)=CCCC(C)=CCCC(C)=CCCC(C)=CCCC(C)=CCOP(=O)(O)OP(=O)(O)O
- Peptidoglycan subunit (for Mycobacterium tuberculosis) (MNXM148420; biggM:peptido_TB1)
- undecaprenyldiphospho-N-acetyl-(N-acetylglucosaminyl)muramoyl-L-alanyl-D-glutamyl-L-lysyl-D-alanyl-D-alanine (MNXM88512; chebi:27745)

The same reaction in each source database:
- BiGG PPTGS_TB1 (PPTGS TB1): H+ + Undecaprenyl diphosphate + Peptidoglycan subunit (for Mycobacterium tuberculosis) = Undecaprenyl-diphospho-N-acetylmuramoyl-(N-acetylglucosamine)-L-alanyl-D-glutamyl-L-lysyl-D-alanyl-D-alanine
